De novo synthesis of NAD(P) from tryptophan, nicotinamide and nicotinic acid
Niacin in the Central Nervous System: An Update of Biological Aspects and Clinical Applications. Valeria Gasperi, et al. Int J Mol Sci. 2019 Feb;20(4):974. PMC6412771, Figure 2

De novo synthesis of NAD(P) from tryptophan, nicotinamide and nicotinic acid. (1) Two iron porphyrin metalloproteins, tryptophan 2,3 dioxygenase (TDO, in the liver) and indolamine-pyrrole 2-3 dioxygenase (IDO, in extrahepatic tissues), oxidize the pyrrole moiety of Tryptophan (Trp), thus forming N-L-formylkynurenine. (2) Arylformamidase (AFMID) hydrolytically removes the formyl group producing kynurenine and is then (3) hydroxylated to 3-hydroxykynurenine by kynurenine-3 monooxygenase (KMO), a mitochondrial flavo-enzyme that uses O2 as a substrate and NADPH as a cofactor. The action of (4) kynureninase B (KYNU, a vitamin B6-dependent enzyme) and (5) 3-hydroxyanthranilic dioxygenase (HAAO, a nonheme iron-dependent dioxygenase) leads to production of 2-amino-3-carboxymuconic-6-semialdehyde acid, an unstable product that (6) spontaneously condensates and rearranges to form quinolinic acid; then, (7) quinolinic acid is decarboxylated and converted to nicotinic acid mononucleotide by quinolinic acid phosphoribosyltransferase (QPRT). Nicotinic acid mononucleotide is also produced through the “salvage pathway”, via the action of (8) nicotinic acid phosphoribosyltransferase (NPRT). The subsequent action of (9) nicotinamide/nicotinic acid-mononucleotide-adenylyltransferases (NMNAT1-3) and (10) NAD synthetase (NADSYN1) leads to the generation of NAD, which is then (11) phosphorylated to produce NADP. NAD can also derive directly from nicotinamide through the action of (12) nicotinamide phosphoribosyltransferase (NAMPT) and (13) nicotinamide/nicotinic acid-mononucleotide-adenylyltransferase (NMNAT1-3). Red frames: dietary precursors of NAD(P). Ala: alanine; Gln: glutamine; Glu: glutamate; PLP pyridoxal phosphate; PRPP: 5-phosphoribosyl-1- pyrophosphate.

Possible Homo sapiens genes, matched automatically to the figure's text: KYNU, AFMID, KMO, QPRT, NADSYN1, NAMPT
